A glycan

Properties:
  Mass: 1231.1 (Cer)
  Composition: (Gal)2 (GalNAc)1 (Glc)1 (Kdn)1 (Neu5Ac)1 (Cer)1

This glycan is GD1a analog.
KEGG glycan G04643
Also called: (Gal)2 (GalNAc)1 (Glc)1 (Kdn)1 (Neu5Ac)1 (Cer)1

Cross-references:
  CCSD
  GlyTouCan: G55318HM
  JCGGDB: JCGG-STR030260
  GlycoEpitope: EP0104
